POP7: pathway-derived functional interactions
Reactome functional interaction network. Organism: Homo sapiens.

POP7 is functionally linked, without direction, to [same complex] POP1, POP4, POP5, RPP14, RPP21, RPP25, RPP30, RPP38, RPP40.